MNXR157943: Lumped glycosyltransferase reactions group O:47: UDP-2,6-dideoxy-2-acetamidino-beta-L-galactosyltransferase, galactosyltransferase, ribofuranosyltransferase

Reaction: CDP-L-ribitol + UDP-2,6-dideoxy-2-acetamidino-beta-L-galactose + UDP-alpha-D-galactose + Undecaprenyl diphospho N-acetyl-glucosamine = Periplasmic O antigen group O:47 repeat unit on undecaprenyl diphosphate carrier + 2 UDP + CDP
Not balanced or not checked.

The same reaction in each source database:
- BiGG GTLOA47 (Lumped glycosyltransferase reactions group O:47: UDP-2,6-dideoxy-2-acetamidino-beta-L-galactosyltransferase, galactosyltransferase, ribofuranosyltransferase): CDP C9H12N3O11P2 + 2 UDP C9H11N2O12P2 + Periplasmic O antigen group O:47 repeat unit on undecaprenyl diphosphate carrier = UDPgalactose + Undecaprenyl diphospho N-acetyl-glucosamine + CDP-ribitol + UDP-2,6-dideoxy-2-acetamidino-beta-L-galactose
